# CTCFL (CCCTC-binding factor like)

Organism: Homo sapiens
Source: OmniPath curated transcription factor targets

Targets, with the resources that list them (192):
- ABCA3: ENCODE-proximal
- ACVRL1: ENCODE-distal
- ADPRS: ENCODE-proximal
- AIF1L: ENCODE-proximal
- ANKRD30BL (ankyrin repeat domain 30B like): ENCODE-proximal
- APOC1: ENCODE-distal
- ARL2: ENCODE-proximal
- ARVCF: DoRothEA, ENCODE-proximal, ReMap
- ASPSCR1: DoRothEA, ENCODE-distal, ReMap
- ATMIN: ENCODE-proximal
- ATP5MC2: ENCODE-proximal
- BAG1: CollecTRI, DoRothEA, ExTRI, SIGNOR, TRRUST; PMID 18413740
- BCR: DoRothEA, ENCODE-proximal, ReMap
- BRCA1: CollecTRI, ENCODE-distal, ExTRI, NTNU.Curated; PMID 18765639
- C15orf40: ENCODE-proximal
- CA5A: ENCODE-distal
- CAMTA2: ENCODE-proximal
- CBLL1: ENCODE-proximal
- CCDC116: ENCODE-proximal
- CCDC59: ENCODE-proximal
- CCNL2: ENCODE-proximal
- CD7: ENCODE-distal
- CDCA8: ENCODE-proximal
- CERCAM (cerebral endothelial cell adhesion molecule): ENCODE-proximal
- CIAO3: DoRothEA, ENCODE-proximal, ReMap
- CIZ1: ENCODE-proximal
- COG8 (component of oligomeric golgi complex 8): ENCODE-proximal
- COL6A1: ENCODE-distal
- COMT: ENCODE-proximal
- CORO1C: ENCODE-distal
- CRKL: ENCODE-proximal
- CRLF3: ENCODE-proximal
- CSNK2B: ENCODE-proximal
- CXXC1: ENCODE-proximal
- CYB561D1: ENCODE-proximal
- DDX18: ENCODE-proximal
- DESI2: ENCODE-proximal
- DGCR6L: ENCODE-proximal
- DHRS13: ENCODE-proximal
- DNAJC11: ENCODE-proximal
- DNLZ (DNL-type zinc finger): ENCODE-proximal
- DNM1: DoRothEA, ENCODE-proximal, ReMap
- DNPH1: ENCODE-proximal
- DPH7: ENCODE-proximal
- DTL (denticleless E3 ubiquitin protein ligase adapter): ENCODE-proximal
- DYNLL1: ENCODE-proximal
- EEF2K: ENCODE-proximal
- EIF1B (eukaryotic translation initiation factor 1B): ENCODE-proximal
- EIF4EBP1: ENCODE-proximal
- EPCIP-AS1: ENCODE-proximal
- ETFB: ENCODE-distal
- EXOSC6 (exosome component 6): ENCODE-proximal
- FAM133B: ENCODE-proximal
- FAM3C: ENCODE-proximal
- FAM78A: ENCODE-proximal
- FBXO4: ENCODE-proximal
- FCHSD2: ENCODE-proximal
- FIBCD1: DoRothEA, ENCODE-proximal, HOCOMOCO, ReMap
- FTCD: ENCODE-distal
- FUT3: ENCODE-distal
- G6PC1: ENCODE-distal
- GALNT10: ENCODE-proximal
- GAPVD1: ENCODE-proximal
- GNAZ: ENCODE-proximal
- GP1BB: ENCODE-proximal
- GPRC5C: ENCODE-distal
- GPX2 (glutathione peroxidase 2): ENCODE-distal
- HIRA: ENCODE-proximal
- HNRNPL: ENCODE-proximal
- HPCA: ENCODE-proximal
- IBA57: ENCODE-proximal
- ITGB1BP1: ENCODE-distal
- KAT2B (lysine acetyltransferase 2B): ENCODE-proximal
- KDM3B (lysine demethylase 3B): ENCODE-proximal
- KLF1: ENCODE-distal
- KLHL22: ENCODE-proximal
- LSR: ENCODE-distal
- LYL1: DoRothEA, ENCODE-distal, ReMap
- LZTR1: ENCODE-proximal
- MAP2K1: ENCODE-proximal
- MAP2K7: ENCODE-proximal
- MAP3K5: ENCODE-proximal
- MAP3K6: DoRothEA, ENCODE-proximal, ReMap
- MAPK1: ENCODE-proximal
- MAPK8IP3: DoRothEA, ENCODE-proximal, HOCOMOCO, JASPAR, ReMap
- MEAF6: ENCODE-proximal
- METTL25: ENCODE-proximal
- MKNK2: ENCODE-proximal
- MRPL40: ENCODE-proximal
- MRPS12: ENCODE-proximal
- MRPS33 (mitochondrial ribosomal protein S33): ENCODE-proximal
- MYLIP: ENCODE-proximal
- MYRF: ENCODE-proximal
- MZT2A: ENCODE-proximal
- NABP2: ENCODE-proximal
- NAE1: ENCODE-proximal
- NBN: ENCODE-proximal
- NBPF1: ENCODE-proximal
- NCOA4: ENCODE-proximal
- NDC1 (NDC1 transmembrane nucleoporin): ENCODE-distal
- NDUFB10: ENCODE-proximal
- NFE2L2: DoRothEA, ENCODE-proximal, HOCOMOCO, JASPAR, ReMap
- NIP7: ENCODE-proximal
- NOL11: ENCODE-proximal
- NOL7: ENCODE-proximal
- NOM1: ENCODE-proximal
- NOTUM: ENCODE-distal
- NUDT1: ENCODE-distal
- NUP214 (nucleoporin 214): ENCODE-proximal
- ODR4: ENCODE-proximal
- PAXBP1 (PAX3 and PAX7 binding protein 1): ENCODE-proximal
- PCCB (propionyl-CoA carboxylase subunit beta): ENCODE-proximal
- PEX1: ENCODE-proximal
- PHAX: ENCODE-proximal
- PHF19: DoRothEA, ENCODE-proximal, ReMap
- PI4KA: ENCODE-proximal
- POLR2J3: ENCODE-distal
- PPIL2: ENCODE-proximal
- PPM1F (protein phosphatase, Mg2+/Mn2+ dependent 1F): DoRothEA, ENCODE-proximal, HOCOMOCO, JASPAR, ReMap
- PPP4R3B: ENCODE-proximal
- PPP6C: ENCODE-proximal
- PRAME: ENCODE-proximal
- PRKAA1: ENCODE-proximal
- PRKAB1: ENCODE-proximal
- PRPF6: ENCODE-proximal
- PRSS50: ENCODE-proximal
- PSMB9: ENCODE-proximal
- PTP4A2: ENCODE-proximal
- RAB36: ENCODE-proximal
- RANBP1 (RAN binding protein 1): ENCODE-proximal
- RBM48: ENCODE-proximal
- RCC1: ENCODE-proximal
- REX1BD: ENCODE-proximal
- RHOT2: ENCODE-proximal
- RPLP0: ENCODE-proximal
- RPS20: ENCODE-proximal
- RSAD1: ENCODE-proximal
- RSPH14: ENCODE-proximal
- SAE1: ENCODE-proximal
- SARS2: ENCODE-proximal
- SCAF8: ENCODE-proximal
- SCAND1: ENCODE-proximal
- SDF2L1: ENCODE-proximal
- SEPTIN5: ENCODE-proximal
- SERPIND1: ENCODE-distal
- SF1: ENCODE-proximal
- SF3A3 (splicing factor 3a subunit 3): ENCODE-proximal
- SLC25A51: ENCODE-proximal
- SLC2A5: ENCODE-distal
- SLC35B2: ENCODE-proximal
- SNAP29: ENCODE-proximal
- SNAPC5: ENCODE-proximal
- SRP9: ENCODE-proximal
- SRSF9: ENCODE-proximal
- SRXN1: ENCODE-proximal
- STAT5A: ENCODE-distal
- STK4: ENCODE-proximal
- STXBP3: ENCODE-proximal
- SULT2A1 (sulfotransferase family 2A member 1): ENCODE-distal
- TANGO2: ENCODE-proximal
- TAP1: ENCODE-proximal
- TBC1D14: DoRothEA, ENCODE-proximal, HOCOMOCO, JASPAR, ReMap
- TM2D3: ENCODE-proximal
- TOMM6: ENCODE-proximal
- TOP3B: ENCODE-proximal
- TP53I3: ENCODE-proximal
- TPR: ENCODE-proximal
- TRIM58: ENCODE-proximal
- TRMT2A: ENCODE-proximal
- U2AF1: ENCODE-proximal
- U2AF2: ENCODE-proximal
- UBAC1: ENCODE-proximal
- VARS1: ENCODE-proximal
- VPS37D: ENCODE-proximal
- WDR18: DoRothEA, ENCODE-proximal, ReMap
- WIPF2: ENCODE-proximal
- WSB2: ENCODE-distal
- XYLB: ENCODE-proximal
- YDJC: DoRothEA, ENCODE-proximal, ReMap
- YTHDF2: ENCODE-proximal
- ZCCHC4: ENCODE-proximal
- ZDHHC5: ENCODE-proximal
- ZIM2: ENCODE-distal
- ZNF212: ENCODE-proximal
- ZNF280A: ENCODE-proximal
- ZNF280B: ENCODE-proximal
- ZNF385A: ENCODE-proximal
- ZNF398: DoRothEA, ENCODE-proximal, HOCOMOCO, JASPAR, ReMap
- ZNF425: ENCODE-proximal
- ZNF554: ENCODE-proximal
- ZSCAN12: ENCODE-proximal
- ZSCAN25: ENCODE-proximal
